Organism: Arabidopsis thaliana
Source: PlantGSEA

Genes (32):
AT3G50850, AT3G13820, XTH10, ARFD1A, WRR4, PR1, CYP83B1, AT1G69150, AT5G05250, CYP707A3, PUM15, CYCA1;1, ASG3, AT5G67040, AT1G76600, AT5G13760, RIPK, AT5G51830, AT5G04390, AT5G54150, CBF4, HSPRO2, AT5G22450, sks17, AT1G03250,
GBF3, CCD7, EXO70H8, GIP1, AT1G12460, NIMIN1, AT1G03220

Up-rugulated-SA/Mock4 (Table  S2 PubmedID:16824183)

Gene set: THIBAUD-NISSEN_SA/MOCK4_UP
We have developed two long-oligonucleotide microarrays for the analysis of genome features in Arabidopsis thaliana, in particular for the high-throughput identification of transcription factor-binding sites. The first platform contains 190 000 probes representing the 2-kb regions upstream of all annotated genes at a density of seven probes per promoter. The second platform is divided into three chips, each of over 390 000 features, and represents the entire Arabidopsis genome at a density of one probe per 90 bases. Protein¨CDNA complexes resulting from the formaldehyde fixation of leaves of plants 2 h after exposure to 1 mM salicylic acid (SA) were immunoprecipitated using antibodies against the TGA2 transcription factor. After reversal of the cross-links and amplification, the resulting ChIP sample was hybridized to both platforms. High signal ratios of the ChIP sample versus raw chromatin for clusters of neighboring probes provided evidence for 51 putative binding sites for TGA2, including the only previously confirmed site in the promoter of PR-1 (at2g14610). Enrichment of several regions was confirmed by quantitative real-time PCR. Motif search revealed that the palindromic octamer TGACGTCA was found in 55% of the enriched regions. Interestingly, 15 of the putative binding sites for TGA2 lie outside the presumptive promoter regions. The effect of the 2-h SA treatment on gene expression was measured using Affymetrix atH1 arrays, and SA-induced genes were found to be significantly over-represented among genes neighboring putative TGA2-binding sites.
Authors: Liming Lai and Xijin Ge
Collection: Literature
